Organism: Escherichia coli
Category: Metabolite Pathway / Metabolic

## Summary
Fatty acid oxidation is also known as beta-oxidation. Fatty acids are an important energy source because they are anhydrous and can be reduced. Fatty acids are good sources of energy as they yield more energy than carbohydrates. The fatty acid oxidation pathway degrades fatty acids into acetyl-CoA under anaerobic and aerobic conditions. Enzymes of this pathway can process short and long chain fatty acids. The first step in the pathway is the conversion of acyl-CoA to enoyl-CoA. The pathway continues in a cycle, each turn removing two carbon atoms from the input acyl-CoA to produce acetyl-CoA. Each turn also produces NADH.

## Steps
1. Coenzyme A + Palmitic acid + Adenosine triphosphate => Palmityl-CoA + Adenosine monophosphate; catalysed by Short-chain-fatty-acid--CoA ligase (fadK)
2. an oxidized electron-transfer flavoprotein + Palmityl-CoA + Hydrogen Ion => (2E)-Hexadecenoyl-CoA + Reduced electron-transfer flavoprotein; spontaneous
3. (2E)-Hexadecenoyl-CoA => Water + (S)-3-Hydroxyhexadecanoyl-CoA; catalysed by 2,3-dehydroadipyl-CoA hydratase (paaF); EC 4.2.1.17
4. NAD + (S)-3-Hydroxyhexadecanoyl-CoA => NADH + 3-Oxohexadecanoyl-CoA + Hydrogen Ion; catalysed by 2,3-dehydroadipyl-CoA hydratase (paaF)
5. Coenzyme A + 3-Oxohexadecanoyl-CoA => Stearoyl-CoA + Acetyl-CoA; catalysed by acetyl-CoA C-acyltransferase (fadA, fadI)
6. (S)-3-Hydroxyhexadecanoyl-CoA => (2E)-Hexadecenoyl-CoA; catalysed by FadJ component of anaerobic fatty acid oxidation complex (fadJ), Fatty acid oxidation complex subunit alpha (fadB)

## Linked pathways
fatty acid oxidation (steareate) (SMP01040)

## Proteins
3-ketoacyl-CoA thiolase (fadA, P21151); Short-chain-fatty-acid--CoA ligase (fadK, P38135); Fatty acid oxidation complex subunit alpha (fadB, B7L9A7); 3-ketoacyl-CoA thiolase_ (fadI, P76503); 2,3-dehydroadipyl-CoA hydratase (paaF, P76082); Fatty acid oxidation complex subunit alpha_ (fadJ, P77399)

## Metabolites
(2E)-Hexadecenoyl-CoA; (S)-3-Hydroxyhexadecanoyl-CoA; 3-Oxohexadecanoyl-CoA; Acetyl-CoA; Adenosine monophosphate; Adenosine triphosphate; Coenzyme A; Hydrogen Ion; NAD; NADH; Palmitic acid; Palmityl-CoA; Reduced electron-transfer flavoprotein; Stearoyl-CoA; Water; an oxidized electron-transfer flavoprotein

## References
PMID 12535077, PMID 6271734, PMID 15213221, PMID 9748275, PMID 9097039, PMID 9278503, PMID 16738553, PMID 9205837, PMID 2191949, PMID 2204034, PMID 1699931, PMID 19165319

Pathway: Fatty Acid Oxidation (Palmitate) (SMP0001039, PW001023)